Organism: Homo sapiens
Source: DisGeNet, disease

Members (2):
GDF5, NPR2

Category: Acromesomelic dysplasia Hunter-Thompson type